Receptor: GPIHBP1
Organism: Homo sapiens
Protein name: Glycosylphosphatidylinositol-anchored high density lipoprotein-binding protein 1

Ligands in cell-cell communication lists:
1. LPL (Lipoprotein lipase): listed by CellTalkDB, Cellinker (via LIANA), ConnectomeDB2025, LIANA consensus, LRdb, NicheNet v2, OmniPath ligrecextra, Ramilowski 2015, connectomeDB2020, iTALK; secreted ligand; inferred from the human pair; literature supported; PMID 17403372, 31072929, 20124439, 30218660, 30559189
2. ANGPTL4 (Angiopoietin-related protein 4): listed by CellTalkDB, LIANA consensus, NicheNet v2; PMID 25809481